RHEA:64112: an N-acyl-L-phenylalanine + H2O = L-phenylalanine + a fatty acid

Left side:
- an N-acyl-L-phenylalanine [N-(fatty acyl)-L-phenylalanine(1−)]: CHEBI:149690; formula C10H9NO3R, charge -1; SMILES *C(=O)N[C@@H](Cc1ccccc1)C(=O)[O-]
- H2O [water]: CHEBI:15377; formula H2O, charge 0; SMILES O
Right side:
- L-phenylalanine [L-phenylalanine zwitterion]: CHEBI:58095; formula C9H11NO2, charge 0; SMILES [NH3+][C@@H](Cc1ccccc1)C(=O)[O-]
- a fatty acid [fatty acid anion]: CHEBI:28868; formula CO2R, charge -1; SMILES *C(=O)[O-]
Reaction SMILES (left to right): *C(=O)N[C@@H](CC1=CC=CC=C1)C(=O)[O-].[H]O[H]>>[NH3+][C@@H](CC1=CC=CC=C1)C(=O)[O-].*C(=O)[O-]
Status: approved, chemically balanced.
Gene Ontology function: GO:0004046 aminoacylase activity
Specific form of: an N-fatty-acyl-L-alpha-amino acid + H2O = an L-alpha-amino acid + a fatty acid (RHEA:52628)
General form of 5 reaction(s):
- L-phenylalanine + (9Z)-octadecenoate = N-(9Z-octadecenoyl)-L-phenylalanine + H2O (RHEA:51300)
- (5Z,8Z,11Z,14Z)-eicosatetraenoate + L-phenylalanine = N-(5Z,8Z,11Z,14Z-eicosatetraenoyl)-L-phenylalanine + H2O (RHEA:51312)
- N-hexadecanoyl-L-phenylalanine + H2O = hexadecanoate + L-phenylalanine (RHEA:64124)
- N-octadecanoyl-L-phenylalanine + H2O = octadecanoate + L-phenylalanine (RHEA:64128)
- N-(4Z,7Z,10Z,13Z,16Z,19Z-docosahexaenoyl)-L-phenylalanine + H2O = (4Z,7Z,10Z,13Z,16Z,19Z)-docosahexaenoate + L-phenylalanine (RHEA:64132)

Literature: PMID:32271712, PMID:27374330
